(GalN)1 (Glc)2 (GlcN)1 (GlcN-ol)1 (Kdo)1 (Man)2 (QuiNAc)1 (deltaGalNA)1
KEGG glycan G11811

Properties
- Composition: (GalN)1 (Glc)2 (GlcN)1 (GlcN-ol)1 (Kdo)1 (Man)2 (QuiNAc)1 (deltaGalNA)1

Comment
- QuiN, 2-amino-2,6-dideoxy-D-glucose
- deltaGalNA, 2,4-dideoxy-2-amino-b-L-threo-hex-4-eno-pyranosyl

References
- Vinogradov E et al. Structural analysis of Francisella tularensis lipopolysaccharide. Eur J Biochem 269:6112-8 (2002) PMID:12473106
